Functional roles, each with the reactions it catalyses.

Potassium-transporting ATPase A chain (EC 3.6.3.12) (TC 3.A.3.7.1)
  rxn10168: H2O [inside] + ATP [inside] + K+ [outside] => ADP [inside] + Phosphate [inside] + H+ [inside] + K+ [inside]
Potassium-transporting ATPase B chain (EC 3.6.3.12) (TC 3.A.3.7.1)
  rxn10168: H2O [inside] + ATP [inside] + K+ [outside] => ADP [inside] + Phosphate [inside] + H+ [inside] + K+ [inside]
Potassium-transporting ATPase C chain (EC 3.6.3.12) (TC 3.A.3.7.1)
  rxn10168: H2O [inside] + ATP [inside] + K+ [outside] => ADP [inside] + Phosphate [inside] + H+ [inside] + K+ [inside]

Name of this SEED subsystem: P-type ATPase transporter potassium (TC 3.A.3.7.1)
Class: Potassium metabolism